HERC2 (Homo sapiens): relations recorded in Comparative Toxicogenomics Database
This database curates links between chemicals and genes. Its gene-to-gene pairs are inferred by rule, often only because both genes are linked to the same chemical, so the cited papers may not show a direct effect.

HERC2 has its expression controlled by INS [PMID 28628672].
HERC2 has its state changed by AQP7 [PMID 11972053, 32406909]; AQP9 [PMID 11972053, 19341753, 32406909]; AS3MT [PMID 28537708, 32406909]; CTSL [PMID 23968587, 32406909]; GSTO1 [PMID 16930657, 32406909]; PNP [PMID 12928150, 19248796, 32406909]; SLCO1B1 [PMID 16479312, 32406909].
HERC2 is affected by 3-isobutyl-1-methyl-7H-xanthine [PMID 28628672]; Arsenic [PMID 25304211]; CGP 52608 [PMID 28238834]; Lactic Acid [PMID 30851411]; N(alpha)-methyl-L-tryptophan [PMID 31054353]; acrolein [PMID 32699268]; aflatoxin B1 [PMID 28458013]; aldehyde [PMID 25014914]; alpha-pinene [PMID 32699268]; aristolochic acid A [PMID 33212167]; arsenite(3-) [PMID 32406909]; atrazine [PMID 22378314]; benzene [PMID 21843810]; bisphenol A [PMID 28628672]; bisphenol F [PMID 28628672]; butanal [PMID 26079696]; caffeine [PMID 35688186]; coumarin [PMID 35688186]; dexamethasone [PMID 28628672]; dicrotophos [PMID 28302478]; doxorubicin [PMID 29803840]; hexadecanoic acid [PMID 28073184]; indometacin [PMID 28628672]; leflunomide [PMID 28988120]; menadione [PMID 20044591].
HERC2 is affected by ozone [PMID 32699268]; pentanal [PMID 26079696]; quercetin [PMID 21632981]; temozolomide [PMID 31758290]; toluene [PMID 28245982]; volatile organic compound [PMID 32699268].
HERC2 is in a complex with G3BP1; RORA.